# FXN
Organism: Homo sapiens
Identifier: Q16595
Protein name: Frataxin, mitochondrial

Regulation collected from pathway and interaction resources:
1. RNF126 (E3 ubiquitin-protein ligase RNF126) inhibits FXN [SIGNOR; PMID 28228265]
2. SRC (Proto-oncogene tyrosine-protein kinase Src) inhibits FXN [PhosphoSite, SIGNOR, iPTMnet; PMID 25948553]
3. Signalling regulators without a cited paper, each activates FXN: ARNT, EPAS1 [Wang]
4. EGR3 (Early growth response protein 3) induces transcription of FXN [ExTRI, NTNU.Curated; PMID 20808827]
5. MYC (Myc proto-oncogene protein) induces transcription of FXN [DoRothEA-A, HTRI, HTRIdb, RegNetwork, TRED, DoRothEA confidence A; PMID 12695333]
6. SRF (Serum response factor) induces transcription of FXN [ExTRI, NTNU.Curated, TRRUST, DoRothEA confidence D; PMID 20808827]
7. TFAP2A (Transcription factor AP-2-alpha) induces transcription of FXN [ExTRI, NTNU.Curated; PMID 20808827]
8. hsa-miR-124-3p targets the mRNA of FXN [miRTarBase; PMID 23382970]
9. hsa-miR-1270 targets the mRNA of FXN [miRTarBase; PMID 23382970]
10. hsa-miR-224-5p targets the mRNA of FXN [miRTarBase; PMID 32291635]
11. hsa-miR-299;hsa-miR-299-5p targets the mRNA of FXN [miRTarBase; PMID 23382970]
12. hsa-miR-506 targets the mRNA of FXN [miRTarBase; PMID 23382970]
13. hsa-miR-522-3p targets the mRNA of FXN [miRTarBase; PMID 23382970]
14. hsa-miR-559 targets the mRNA of FXN [miRTarBase; PMID 23382970]
15. hsa-miR-589-5p targets the mRNA of FXN [miRTarBase; PMID 23382970]
16. hsa-miR-620 targets the mRNA of FXN [miRTarBase; PMID 23382970]
17. hsa-miR-624-3p targets the mRNA of FXN [miRTarBase; PMID 23382970]
18. Phosphorylation at Tyr118 by SRC [PhosphoSite, SIGNOR; PMID 25948553]
19. Binding partners, no direction known: ACTN1 [HPRD, SPIKE; PMID 16713569]; DAPP1 [HuRI, IntAct; PMID 32296183, 32814053]; PICK1 [HPRD, SPIKE; PMID 16713569]; PMPCB [HPRD, Lit-BM-17, SPIKE; PMID 9700204, 16713569]

Intercellular roles and location: intracellular